A lipid-related gene of Danio rerio (LIPID MAPS Proteome Database).

Catalytic Activity: Palmitoyl-CoA + [protein]-L-cysteine = [protein]-S-palmitoyl-L-cysteine + CoA.
Similarity: Belongs to the DHHC palmitoyltransferase family.
Similarity: Contains 1 DHHC-type zinc finger.
Similarity: Contains DHHC-type zinc finger.
GO function: protein-cysteine S-palmitoyltransferase activity (IEA); zinc ion binding (IEA)
GO component: integral component of membrane (IEA)
Domains: Zinc finger, DHHC-type, palmitoyltransferase

Name of this entry: zdhhc4, zinc finger, DHHC-type containing 4 (Danio rerio).